still frameshift type 4 fimbrial biogenesis protein PilC (putative pseudogene) (pilC, PA4527)

Organism: Pseudomonas aeruginosa PAO1
General function: protein secretion